superpathway of L-phenylalanine and L-tyrosine biosynthesis

Source: MetaCyc pathway diagram

Processes:
1. chorismate <=> prephenate
   catalysed by: chorismate mutase; chorismate mutase [chloroplast] (needs or is activated by trp [chloroplast]) (inhibited by phe [chloroplast], tyr [chloroplast]); PheA (inhibited by citrate, prephenate, (S)-2-hydroxyglutarate, phe, 2,4,6-trinitrobenzene sulfonate); AroH (inhibited by prephenate); AroA (inhibited by prephenate); chorismate mutase [chloroplast] (needs or is activated by trp [chloroplast]) (inhibited by tyr [chloroplast], phe [chloroplast]); TyrA (inhibited by tyr, prephenate)
2. prephenate + glu => L-arogenate + 2-oxoglutarate
   catalysed by: prephenate aminotransferase
3. NADP+ + L-arogenate => NADPH + tyr + CO2
   catalysed by: arogenate dehydrogenase (inhibited by tyr [plastid]); arogenate dehydrogenase [plastid] (inhibited by NADPH [plastid], tyr [plastid]); arogenate dehydrogenase (inhibited by tyr)
4. L-arogenate + H+ => phe + H2O + CO2
   catalysed by: arogenate dehydratase (needs or is activated by tyr) (inhibited by Zn2+, phe, Cu2+, Co2+); PheC; arogenate dehydratase [chloroplast] (needs or is activated by tyr [chloroplast]) (inhibited by phe [chloroplast]); arogenate dehydratase (needs or is activated by tyr) (inhibited by phe)

Identifier: PWY-3481
